Curated chemical-gene interactions, Comparative Toxicogenomics Database
Organism: Homo sapiens

The compound results in increased activity of protein:
- CASP9 (PMID 29458164)

The compound metabolite results in increased expression of mRNA:
- FAS (PMID 30465738)

The compound results in increased expression of protein:
- H2AX (PMID 31154085)

Interactions in context:
- [CYP3A4 protein results in increased metabolism of the compound] which results in decreased expression of ANAPC2 mRNA (PMID 33884520)
- [CYP3A4 protein results in increased metabolism of the compound] which results in decreased expression of AURKA mRNA (PMID 33884520)
- the compound results in increased activity of and results in increased cleavage of CASP3 protein (PMID 29458164)
- the compound results in increased activity of and results in increased cleavage of CASP8 protein (PMID 29458164)
- [CYP3A4 protein results in increased metabolism of the compound] which results in decreased expression of CCNB1 mRNA (PMID 33884520)
- [CYP3A4 protein results in increased metabolism of the compound] which results in decreased expression of CCNB2 mRNA (PMID 33884520)
- [CYP3A4 protein results in increased metabolism of the compound] which results in increased expression of CDC16 mRNA (PMID 33884520)
- [CYP3A4 protein results in increased metabolism of the compound] which affects the expression of CDC20 mRNA (PMID 33884520)
- [CYP3A4 protein results in increased metabolism of the compound] which results in decreased expression of CDC25B mRNA (PMID 33884520)
- [CYP3A4 protein results in increased metabolism of the compound] which results in decreased expression of CDC25C mRNA (PMID 33884520)
- [CYP3A4 protein results in increased metabolism of the compound] which results in decreased expression of CDK1 mRNA (PMID 33884520)
- [CYP3A4 protein results in increased metabolism of the compound] which results in decreased expression of CDK2 mRNA (PMID 33884520)
- [CYP3A4 protein results in increased metabolism of the compound] which results in increased expression of CDKN1A mRNA (PMID 33884520)
- [CYP3A4 protein results in increased metabolism of the compound] which results in decreased expression of CHEK1 mRNA (PMID 33884520)
- CYP3A4 protein results in increased metabolism of the compound (PMID 33884520)
- [CYP3A4 protein results in increased metabolism of the compound] which affects the expression of PKMYT1 mRNA (PMID 33884520)
- [CYP3A4 protein results in increased metabolism of the compound] which affects the expression of PLK2 mRNA (PMID 33884520)
- [CYP3A4 protein results in increased metabolism of the compound] which results in decreased expression of ESPL1 mRNA (PMID 33884520)
- [CYP3A4 protein results in increased metabolism of the compound] which results in decreased expression of FBXO5 mRNA (PMID 33884520)
- [CYP3A4 protein results in increased metabolism of the compound] which results in decreased expression of KIF11 mRNA (PMID 33884520)
- [CYP3A4 protein results in increased metabolism of the compound] which results in decreased expression of PLK1 mRNA (PMID 33884520)
- [CYP3A4 protein results in increased metabolism of the compound] which results in decreased expression of PLK4 mRNA (PMID 33884520)
- [CYP3A4 protein results in increased metabolism of the compound] which results in decreased expression of PPM1L mRNA (PMID 33884520)
- [CYP3A4 protein results in increased metabolism of the compound] which results in decreased expression of PPP2R5D mRNA (PMID 33884520)
- [CYP3A4 protein results in increased metabolism of the compound] which results in decreased expression of PRC1 mRNA (PMID 33884520)
- [CYP3A4 protein results in increased metabolism of the compound] which results in decreased expression of PTTG1 mRNA (PMID 33884520)
- [CYP3A4 protein results in increased metabolism of the compound] which results in decreased expression of RAD21 mRNA (PMID 33884520)
- [CYP3A4 protein results in increased metabolism of the compound] which results in decreased expression of STAG2 mRNA (PMID 33884520)
- [CYP3A4 protein results in increased metabolism of the compound] which results in increased expression of KIF23 mRNA (PMID 33884520)
- [CYP3A4 protein results in increased metabolism of the compound] which results in increased expression of PLK3 mRNA (PMID 33884520)
- [CYP3A4 protein results in increased metabolism of the compound] which results in increased expression of PPP2CB mRNA (PMID 33884520)
- [CYP3A4 protein results in increased metabolism of the compound] which results in increased expression of PPP2R5E mRNA (PMID 33884520)
- CYP3A4 protein results in increased susceptibility to the compound (PMID 32910235)
- the compound results in decreased expression of and results in increased cleavage of PARP1 protein (PMID 29458164)

Effects on cell and tissue processes:
- the compound results in increased apoptotic process, in Liver, Cell Line, Tumor (PMID 29458164)
- the compound results in decreased cell growth, in Liver, Cell Line, Tumor (PMID 29458164)
- [CYP3A4 protein results in increased susceptibility to the compound] which results in decreased cellular metabolic process, in Hep G2 Cells (PMID 32910235)
- the compound results in decreased cellular metabolic process, in Liver, Cell Line (PMID 31154085)
- the compound results in increased cellular response to DNA damage stimulus, in Liver, Cell Line, Tumor (PMID 29458164)
- [CYP3A4 protein results in increased metabolism of the compound] which affects mitotic cell cycle process, in Hep G2 Cells (PMID 33884520)
- [[CYP3A4 protein results in increased metabolism of the compound] which affects mitotic cell cycle process] which results in increased mitotic S phase, in Hep G2 Cells (PMID 33884520)
- [CYP3A4 protein results in increased metabolism of the compound] which results in decreased mitotic metaphase plate congression, in Hep G2 Cells (PMID 33884520)
- [CYP3A4 protein results in increased metabolism of the compound] which results in increased mitotic spindle pole body duplication, in Hep G2 Cells (PMID 33884520)
- the compound results in increased nuclear fragmentation involved in apoptotic nuclear change, in Liver, Cell Line, Tumor (PMID 29458164)
- the compound affects regulation of mitochondrial membrane potential, in Liver, Cell Line, Tumor (PMID 29458164)

Compound: echimidine (MeSH C000615871)
